MNXR170260: reaction in the MetaNetX namespace

Reaction: hexadecanoyl-[ACP] (MNXM1091262) + 2 NADPH (MNXM738702) = holo-[ACP] (MNXM1091285) + hexadecan-1-ol (MNXM1370881) + 2 NADP(+) (MNXM5)
Not balanced or not checked.
Compounds:
- hexadecanoyl-[ACP] (MNXM1091262; rheaG:9652)
- NADPH (MNXM738702; chebi:57783), C21H26N7O17P3, charge -4, SMILES NC(=O)C1=CN([C@@H]2O[C@H](COP(=O)([O-])OP(=O)([O-])OC[C@H]3O[C@@H](N4C=NC5=C4N=CN=C5N)[C@H](OP(=O)([O-])[O-])[C@@H]3O)[C@@H](O)[C@H]2O)C=CC1
- holo-[ACP] (MNXM1091285; rheaG:9685)
- hexadecan-1-ol (MNXM1370881; chebi:16125), C16H34O, charge 0, SMILES CCCCCCCCCCCCCCCCO
- NADP(+) (MNXM5; chebi:58349), C21H25N7O17P3, charge -3, SMILES NC(=O)C1=CC=C[N+]([C@@H]2O[C@H](COP(=O)([O-])OP(=O)([O-])OC[C@H]3O[C@@H](N4C=NC5=C4N=CN=C5N)[C@H](OP(=O)([O-])[O-])[C@@H]3O)[C@@H](O)[C@H]2O)=C1

The same reaction in each source database:
- Rhea 54328: hexadecanoyl-[ACP] + 2 NADPH + 2 H(+) = hexadecan-1-ol + holo-[ACP] + 2 NADP(+)
